Pathway figure: Hormones on roots and the expression of zinc absorption and transport proteins under zinc deficiency
Paper: Comparative transcriptome and physiological analyses unveil differential responses of Panax ginseng adventitious roots to iron vs. zinc deficiency. Siyu Zhang, et al. Front Plant Sci. 2026 Jan 30;17(NA). PMC12901382, F7

Caption: Effects of hormones on roots and the expression of zinc absorption and transport proteins under zinc deficiency. Light green indicates the differential genes in this study, while dark green indicates the genes not differentially expressed but involved in the pathway in this study. CK and -Zn represented control and zinc deficiency stress, respectively
